Curated chemical-gene interactions, Comparative Toxicogenomics Database
Organism: Danio rerio

Interactions in context:
- the compound inhibits the reaction [[6-fluorotestosterone co-treated with Norgestrel] binds to and results in increased activity of AR protein] (PMID 33049310)
- the compound binds to and results in increased activity of ESR1 protein (PMID 33049310)
- the compound binds to and results in increased activity of ESR2B protein (PMID 33049310)

Compound: ethafluralin (MeSH C027392)
